MAPK10: innate immunity interactions
Curated in InnateDB. Organism: Homo sapiens.

- MAPK10 physically associates with RELA (physical association). coimmunoprecipitation, epithelial cell, embryonic kidney cell line, PMID 21988832